phosphatidate metabolism, as a signaling molecule (MetaCyc pathway; reactions matched in BKMS-react)

1. a phosphatidylcholine + H2O = choline + a phosphatidate
   enzyme: phospholipase D (EC 3.1.4.4) [Homo sapiens ENPP2, PLD1, PLD2; Mus musculus Enpp2, Pld1, Pld2; Saccharomyces cerevisiae S288C SPO14; Arabidopsis thaliana PLDALPHA1, PLDALPHA2, PLDALPHA3, PLDALPHA4, PLDBETA1, PLDBETA2, PLDDELTA, PLDGAMMA1, PLDGAMMA2, PLDGAMMA3, PLDZETA1, PLPZETA2]; sphingomyelin phosphodiesterase D (EC 3.1.4.41)
   note: natural substrates
   ids: KEGG R01310; MetaCyc PHOSCHOL-RXN; SABIO-RK 1525; BRENDA BR15961
2. ATP + 1,2-diacyl-sn-glycerol = ADP + 1,2-diacyl-sn-glycerol 3-phosphate
   enzyme: diacylglycerol kinase (ATP) (EC 2.7.1.107) [Homo sapiens AGK, DGKA, DGKB, DGKD, DGKE, DGKG, DGKH, DGKI, DGKK, DGKQ, DGKZ; Mus musculus Agk, Dgka, Dgkb, Dgkd, Dgke, Dgkg, Dgkh, Dgki, Dgkq, Dgkz; Escherichia coli K-12 dgkA; Arabidopsis thaliana DGK1, DGK2, DGK3, DGK4, DGK5, DGK6, DGK7; Bacillus subtilis subsp. subtilis str. 168 dagK]; ceramide kinase (EC 2.7.1.138) [Homo sapiens AGK, CERK; Mus musculus Agk, Cerk; Arabidopsis thaliana CERK]; acylglycerol kinase (EC 2.7.1.94) [Homo sapiens AGK; Mus musculus Agk]
   note: natural substrates
   ids: KEGG R02240; MetaCyc DIACYLGLYKIN-RXN; SABIO-RK 2211; BRENDA BR47721
3. 1-phosphatidyl-1D-myo-inositol 4,5-bisphosphate + H2O = 1D-myo-inositol 1,4,5-trisphosphate + diacylglycerol
   enzyme: phosphoinositide phospholipase C (EC 3.1.4.11) [Homo sapiens PLCB1, PLCB2, PLCB3, PLCB4, PLCD1, PLCD3, PLCD4, PLCE1, PLCG1, PLCG2, PLCH1, PLCH2; Mus musculus Plcb1, Plcb2, Plcb3, Plcd1, Plcd3, Plcd4, Plce1, Plcg1, Plcg2, Plch1, Plch2, Plcz1; Saccharomyces cerevisiae S288C PLC1; Arabidopsis thaliana PLC1, PLC2, PLC3, PLC4, PLC5, PLC6, PLC7, PLC8, PLC9]; phospholipase C (EC 3.1.4.3) [Homo sapiens SMPD1, PHOSPHO1, SGMS1, SGMS2; Mus musculus Smpd1, Phospho1, Sgms1, Sgms2; Arabidopsis thaliana NPC4, NPC5]
   note: natural substrates
   ids: KEGG R03435; MetaCyc 3.1.4.11-RXN; SABIO-RK 3231; BRENDA BR48403
4. phosphatidate + ATP = 1,2-diacyl-sn-glycerol 3-diphosphate + ADP
   enzyme:  (EC 2.7.4)
   note: natural substrates, generic
   ids: MetaCyc RXN-13336
5. 1,2-diacyl-sn-glycerol 3-diphosphate + H2O = 1,2-diacyl-sn-glycerol 3-phosphate + phosphate
   enzyme: undecaprenyl-diphosphate phosphatase (EC 3.6.1.27) [Escherichia coli K-12 pgpB, uppP, ybjG; Bacillus subtilis subsp. subtilis str. 168 bcrC, uppP]; diacylglycerol diphosphate phosphatase (EC 3.6.1.75) [Homo sapiens PLPP1, PLPP4, PLPP5; Mus musculus Plpp1, Plpp4, Plpp5; Saccharomyces cerevisiae S288C DPP1, LPP1; Escherichia coli K-12 pgpB]; phosphatidate phosphatase (EC 3.1.3.4) [Homo sapiens LPIN1, LPIN2, LPIN3, PLPP1, PLPP2, PLPP3, PLPP4, PLPP5; Mus musculus Lpin1, Lpin2, Lpin3, Plpp1, Plpp2, Plpp3, Plpp4, Plpp5; Saccharomyces cerevisiae S288C APP1, DPP1, LPP1, PAH1; Escherichia coli K-12 pgpB; Arabidopsis thaliana PAH1, PAH2]
   note: natural substrates, generic
   ids: MetaCyc RXN-11277; BRENDA BR48896
Gene names in square brackets are Swiss-Prot proteins with that EC number.